ZFAND2B (zinc finger, AN1-type domain 2B)
Signalling relations curated in SPIKE. Organism: Homo sapiens.

Interacts with: DAZAP2 (Y2H) [PMID 16189514, 17145710]